Module M45: regulation of transcription, DNA-templated
Bacillus subtilis subsp. subtilis str. 168, Abasy Atlas

Enriched processes: regulation of transcription, DNA-templated (GO:0006355, q = 3.9e-02); response to antibiotic (GO:0046677, q = 2.5e-02); transmembrane transport (GO:0055085, q = 4.0e-02)
Method: natural decomposition of the regulatory network into locally independent modules

Genes:
- BSU16845
- blt: multidrug resistance protein 2
- bltD: spermine/spermidine acetyltransferase
- bltR: multidrug-efflux transporter 2 regulator
- bmr: multidrug resistance protein
- bmrR: MerR family transcriptional regulator
- mta: HTH-type transcriptional activator mta
- ydfK: membrane protein
- ymfD: bacillibactin exporter
- ymfH: zinc protease YmfH
